Pathway figure: Imaging the neural underpinnings of freezing of gait in Parkinson’s disease
Paper: Imaging the neural underpinnings of freezing of gait in Parkinson’s disease. Michella M. Bardakan, et al. Neuroimage Clin. 2022;35:103123. PMC9421505, F1

Caption: A physiological model of gait and pathophysiological model of freezing of gait (FoG). The normal control of gait requires coordinated activity between the cortex, the basal ganglia (BG), and the cerebellum to modulate the brainstem locomotor regions’ output. In a healthy system (a), an efficient initiation, execution, and termination of the desired movement are achieved via the excitation of the target motor plan (direct pathway) and the inhibition of competing motor plans (hyper-direct and indirect pathways). Before activating a target motor system, the baseline inhibition is increased in this system via the hyper-direct pathway that projects directly from the SMA to the STN. The target system is later released from this inhibition through its excitation via the striatum’s direct pathway to the GPi, resulting in the initiation and execution of the planned movement. The cessation of the movement is mediated by the target motor system’s re-inhibition via the indirect pathway from the striatum to the GPe and STN. This coordinated excitation and inhibition allow the BG to modulate the motor output of the locomotor regions in the brainstem and cerebellum to produce the desired movement. However, in Parkinson’s disease (b) this coordination is compromised, leading to a sustained over-inhibition (increased inhibition via the hyper-direct and indirect pathways, and decreased disinhibition via the direct pathway) of the brainstem structures via the GPi/SNr that hinders the initiation and execution of movement resulting in FoG. FoG can occur at the initiation stage (possibly due to sustained baseline inhibition via the hyper-direct pathway and decreased direct pathway disinhibition) or during an ongoing movement (possibly due to temporally abrupt re-inhibition via the indirect pathway and decreased disinhibition of direct pathway). CLR: cerebellar locomotor region, CMA: cingulate motor area, CPG: central pattern generators, D1: excitatory dopamine receptor, D2: inhibitory dopamine receptor, GPe: globus pallidus externus, GPi: globus pallidus internus, M1: primary motor cortex, MLR: mesencephalic locomotor region, PM: premotor cortex, PPN: pedunculopontine nucleus, PRF: pontine reticular formation, SMA: supplementary motor area, SNr: substantia nigra pars reticulata, STN: subthalamic nucleus, Thal: thalamus, vMRF: ventromedial reticular formation.
